vinorine synthase
EC 2.3.1.160
Class: Transferases > Acyltransferases > Transferring groups other than aminoacyl groups
Systematic name: acyl-CoA:16-epivellosimine O-acetyltransferase (cyclizing)

## Reaction
acetyl-CoA + 16-epivellosimine = CoA + vinorine

## Reactions in KEGG
Acetyl-CoA + 16-Epivellosimine <=> CoA + Vinorine (R05876)

## Substrates
acetyl-CoA; 16-epivellosimine

## Products
CoA; vinorine

## Pathways
Indole alkaloid biosynthesis (map00901)
Metabolic pathways (map01100)
Biosynthesis of secondary metabolites (map01110)

## Comment
The reaction proceeds in two stages. The indole nitrogen of 16-epivellosimine interacts with its aldehyde group giving an hydroxy-substituted new ring. This alcohol is then acetylated. Also acts on gardneral (11-methoxy-16-epivellosimine). Generates the ajmalan skeleton, which forms part of the route to ajmaline.

## Orthologs
vinorine synthase (K12694)

## History
EC 2.3.1.160 created 2002

## References
Pfitzner A et al. Properties of vinorine synthase the Rauwolfia enzyme involved in the formation of the ajmaline skeleton. Z Naturforsch C: Biosci 41:103-114 (1986)
Bayer A et al. Acetyltransfer in natural product biosynthesis--functional cloning and molecular analysis of vinorine synthase. Bioorg Med Chem 12:2787-95 (2004) PMID:15110860
Ma X et al. Vinorine synthase from Rauvolfia: the first example of crystallization and preliminary X-ray diffraction analysis of an enzyme of the BAHD superfamily. Biochim Biophys Acta 1701:129-32 (2004) PMID:15450182
Ma X et al. Crystal structure of vinorine synthase, the first representative of the BAHD superfamily. J Biol Chem 280:13576-83 (2005) PMID:15665331
